LPS lipid A biosynthesis in Desulfitobacterium hafniense (strain Y51)

Class: Bacterial outer membrane biogenesis

Member: Bifunctional protein GlmU, gene glmU (DSY0152), UniProt Q251V1, EC 2.7.7.23, 2.3.1.157
  alpha-D-glucosamine 1-phosphate + acetyl-CoA = N-acetyl-alpha-D-glucosamine 1-phosphate + CoA + H(+) [RHEA:13725]
  N-acetyl-alpha-D-glucosamine 1-phosphate + UTP + H(+) = UDP-N-acetyl-alpha-D-glucosamine + diphosphate [RHEA:13509]
  Cofactors: Mg(2+)
  Location: Cytoplasm
  Function: Catalyzes the last two sequential reactions in the de novo biosynthetic pathway for UDP-N-acetylglucosamine (UDP-GlcNAc). The C-terminal domain catalyzes the transfer of acetyl group from acetyl coenzyme A to glucosamine-1-phosphate (GlcN-1-P) to produce N-acetylglucosamine-1-phosphate (GlcNAc-1-P), which is converted into UDP-GlcNAc by the transfer of uridine 5-monophosphate (from uridine 5-triphosphate), a reaction catalyzed by the N-terminal domain.
  Evidence for the pathway: by sequence model
